Nystatin A3
KEGG compound C12156

Properties
Formula: C53H85NO20
Exact mass: 1055.5665
Mol weight: 1056.2367

Classification
Lipids > PK  Polyketides > PK06 Polyenes

Cross-references
CAS: 62997-67-5
PubChem: 14303
ChEBI: 31927
LIPIDMAPS: LMPK06000005
3DMET: B05608
NIKKAJI: J442.537E
